The Photosynthetic Membrane-like Light-driven Cation Transport (PMLCT) Family (TC 1.D.301)

Transporter Classification Database family. Class 1: Channels/Pores; subclass 1.D: Non-Ribosomally Synthesized Channels.

The Photosynthetic Membrane-like Light-driven Cation Transport (PMLCT) Family The selective uphill and downhill movement of protons in and out of photosynthetic membrane, enabled by ion pumps and ion channels, is key to photosynthesis. Reproducing the functions of photosynthetic membranes in artificial systems would be useful. Nie et al. 2024 created visible-light-harvesting nanofluidic channels which experimentally demonstrate the ion translocation functions of photosynthetic membranes. A molecular junction consisting of photosensitive ruthenium complexes linked to TiO2 electron acceptors forms the reaction centers in the nanofluidic channels. The visible-light-triggered vectorial electron injection into TiO2 establishes a difference in transmembrane potential across the channels, which enables uphill transport of ions against a 5-fold concentration gradient. In addition, the asymmetric charge distribution across the channels enables the unidirectional downhill movement of ions, demonstrating an ion rectification effect with a ratio of 18:1. Thus, this system mimics both the uphill and downhill ion translocation functions of photosynthetic membranes, which lays a foundation for nanofluidic energy conversion (Nie et al. 2024).